One subsystem of Koduru2022 - Leuconostoc mesenteroides subsp. mesenteroides ATCC 8293 (BioModels MODEL2311240001), a genome-scale metabolic model of Leuconostoc mesenteroides subsp. mesenteroides ATCC 8293: 54 reactions and 58 genes.

1. 2-deoxy-D-gluconate 3-dehydrogenase, EC 1.1.1.125
   2-Deoxy-D-gluconate + NAD+ <=> 3-Dehydro-2-deoxy-D-gluconate + H+ + NADH  (cytoplasm)
   Genes: LEUM_RS04495

2. UDP-N-acetylenolpyruvoylglucosamine reductase, EC 1.1.1.158
   H+ + NADPH + UDP-N-acetyl-3-O-(1-carboxyvinyl)-D-glucosamine => NADP+ + UDP-N-acetylmuramate  (cytoplasm)
   Genes: murB [LEUM_RS07685]

3. 2,5-didehydrogluconate reductase, EC 1.1.1.274
   2,5-Didehydro-D-gluconate + H+ + NADPH <=> 2-Keto-D-gluconic acid + NADP+  (cytoplasm)
   Genes: LEUM_RS04225

4. L-iditol 2-dehydrogenase, EC 1.1.1.14
   L-iditol + NAD+ <=> H+ + NADH + L Sorbose  (cytoplasm)
   Genes: LEUM_RS00550 or LEUM_RS00690 or LEUM_RS04445 or LEUM_RS05600

5. D-sorbitol dehydrogenase, EC 1.1.1.14
   NAD+ + D-Sorbitol => D-Fructose + H+ + NADH  (cytoplasm)
   Genes: LEUM_RS00550 or LEUM_RS00690 or LEUM_RS04445 or LEUM_RS05600

6. Mannitol dehydrogenase, EC 1.1.1.67
   D-Fructose + H+ + NADH => D-Mannitol + NAD+  (cytoplasm)
   Genes: LEUM_RS02945

7. L-sorbitol dehydrogenase (L-sorbose-producing), EC 1.1.1.14
   NAD+ + L Sorbitol => H+ + NADH + L Sorbose  (cytoplasm)
   Genes: LEUM_RS00550 or LEUM_RS00690 or LEUM_RS04445 or LEUM_RS05600

8. D-lactate dehydrogenase, EC 1.1.2.4
   Ferrocytochrome c + D-Lactate => Ferricytochrome c + 2 H+ + Pyruvate  (cytoplasm)
   Genes: LEUM_RS09945 Closed in the default model.

9. D-lactate dehydrogenase, EC 1.1.2.4
   D-Lactate + Menaquinone 7 => Menaquinol 7 + Pyruvate  (cytoplasm)
   Genes: LEUM_RS09945 Closed in the default model.

10. glucosamine-1-phosphate N-acetyltransferase, EC 2.3.1.157
   Acetyl-CoA + D-Glucosamine 1-phosphate => N-Acetyl-D-glucosamine 1-phosphate + CoA + H+  (cytoplasm)
   Genes: glmU [LEUM_RS07865]

11. UDP-N-acetylglucosamine diphosphorylase, EC 2.7.7.23
   N-Acetyl-D-glucosamine 1-phosphate + H+ + Uridine triphosphate => Diphosphate + UDP-N-acetyl-D-glucosamine  (cytoplasm)
   Genes: glmU [LEUM_RS07865]

12. D-galactose 1-epimerase, EC 5.1.3.14
   UDP-N-acetyl-D-glucosamine <=> UDP-N-acetyl-D-mannosamine  (cytoplasm)
   Genes: galE [LEUM_RS01370] or galE [LEUM_RS05210]

13. D-ribulokinase, EC 2.7.1.47
   ATP + D-Ribulose <=> ADP + H+ + D-Ribulose 5-phosphate  (cytoplasm)
   Genes: LEUM_RS04165

14. alpha-xylosidase YicI, EC 3.2.1.177
   H2O + 14bdxyln => D-Xylose  (cytoplasm)
   Genes: yicI [LEUM_RS06075]

15. xylose isomerase, EC 5.3.1.5
   D-Xylose <=> D-Xylulose  (cytoplasm)
   Genes: xylA [LEUM_RS00615]

16. xylulokinase, EC 2.7.1.17
   ATP + D-Xylulose => ADP + H+ + D-Xylulose 5-phosphate  (cytoplasm)
   Genes: xylB [LEUM_RS00620]

17. L-ribulose-5-phosphate 4-epimerase, EC 5.1.3.4
   L-Ribulose 5-phosphate <=> D-Xylulose 5-phosphate  (cytoplasm)
   Genes: LEUM_RS04170 or LEUM_RS09695

18. Epimelibiose galactohydrolase, EC 3.2.1.22
   Epimelibiose + H2O => D-Galactose + D-Mannose  (cytoplasm)
   Genes: LEUM_RS04295

19. galactokinase, EC 2.7.1.6
   ATP + D-Galactose <=> ADP + alpha-D-Galactose 1-phosphate + H+  (cytoplasm)
   Genes: LEUM_RS04300 or LEUM_RS05215 or LEUM_RS06410

20. UDPglucose--hexose-1-phosphate uridylyltransferase, EC 2.7.7.12
   alpha-D-Galactose 1-phosphate + UDPglucose <=> D-Glucose 1-phosphate + UDPgalactose  (cytoplasm)
   Genes: galT [LEUM_RS04305] or galT [LEUM_RS05205]

21. UTP-glucose-1-phosphate uridylyltransferase, EC 2.7.7.9
   D-Glucose 1-phosphate + H+ + Uridine triphosphate <=> Diphosphate + UDPglucose  (cytoplasm)
   Genes: galU [LEUM_RS02925]

22. UDPglucose 4-epimerase, EC 5.1.3.2
   UDPgalactose <=> UDPglucose  (cytoplasm)
   Genes: galE [LEUM_RS01370] or galE [LEUM_RS05210]

23. UDP-galactopyranose mutase, EC 5.4.99.9
   UDPgalactose <=> UDP-D-galacto-1,4-furanose  (cytoplasm)
   Genes: glf [LEUM_RS06845]

24. galactose-1-phosphate uridylyltransferase, EC 2.7.7.10
   alpha-D-Galactose 1-phosphate + H+ + Uridine triphosphate <=> Diphosphate + UDPgalactose  (cytoplasm)
   Genes: galT [LEUM_RS05205] or COBRAProtein519 [LLNZ_RS08660]

25. aldose 1-epimerase, EC 5.1.3.3
   D-Galactose <=> alpha-D galactose  (cytoplasm)
   Genes: LEUM_RS04865 or LEUM_RS06400 or LEUM_RS05745

26. 1-alpha-D-Galactosyl-myo-inositol galactohydrolase, EC 3.2.1.22
   alpha-D-Galactosyl-(1->3)-1D-myo-inositol + H2O => D-Galactose + myo-Inositol  (cytoplasm)
   Genes: LEUM_RS04295

27. Galactosylglycerol galactohydrolase, EC 3.2.1.22
   3-beta-D-Galactosyl-sn-glycerol + H2O => D-Galactose + Glycerol  (cytoplasm)
   Genes: LEUM_RS04295

28. Raffinose galactohydrolase, EC 3.2.1.22
   H2O + Raffinose => D-Galactose + Sucrose  (cytoplasm)
   Genes: LEUM_RS04295

29. beta-galactosidase, EC 3.2.1.23
   H2O + Lactose => D-Galactose + D-Glucose  (cytoplasm)
   Genes: LEUM_RS04520 or LEUM_RS04395 or LEUM_RS04595 or LEUM_RS06425 or LEUM_RS05190 or LEUM_RS04120

30. xylose isomerase, EC 5.3.1.5
   D-Glucose => D-Fructose  (cytoplasm)
   Genes: xylA [LEUM_RS00615] Closed in the default model.

31. alpha-L-arabinan arabinofuranohydrolase, EC 3.2.1.55
   arabinan complex (Mtb) + H2O => 2 L-Arabinose  (cytoplasm)
   Genes: LEUM_RS04335

32. L-Arabinose ketol-isomerase, EC 5.3.1.4
   L-Arabinose => L-Ribulose  (cytoplasm)
   Genes: araA [LEUM_RS04155]

33. L-ribulokinase, EC 2.7.1.16
   ATP + L-Ribulose => ADP + H+ + L-Ribulose 5-phosphate  (cytoplasm)
   Genes: LEUM_RS04165

34. L Arabitol NADP 1 oxidoreductase, EC 1.1.1.21
   L-Arabinose + H+ + NADPH <=> L Arabinitol + NADP+  (cytoplasm)
   Genes: LEUM_RS00280

35. methionyl aminopeptidase, EC 3.4.11.18
   gly-asp-L + H2O <=> L-Aspartate + Glycine  (cytoplasm)
   Genes: map [LEUM_RS07020]

36. methionyl aminopeptidase, EC 3.4.11.18
   gly-glu-L + H2O <=> L-Glutamate + Glycine  (cytoplasm)
   Genes: map [LEUM_RS07020]

37. glutamine-fructose-6-phosphate transaminase, EC 2.6.1.16
   D-Fructose 6-phosphate + L-Glutamine <=> D-Glucosamine 6-phosphate + L-Glutamate  (cytoplasm)
   Genes: glmS [LEUM_RS03335]

38. glucosamine-6-phosphate deaminase, EC 3.5.99.6
   D-Glucosamine 6-phosphate + H2O => D-Fructose 6-phosphate + Ammonium  (cytoplasm)
   Genes: nagB [LEUM_RS01715]

39. mannose-6-phosphate isomerase, EC 5.3.1.8
   D-Mannose 6-phosphate <=> D-Fructose 6-phosphate  (cytoplasm)
   Genes: LEUM_RS08625

40. sorbitol-6-phosphate dehydrogenase, EC 1.1.1.140
   NAD+ + D-Sorbitol 6-phosphate <=> D-Fructose 6-phosphate + H+ + NADH  (cytoplasm)
   Genes: LEUM_RS05600

41. phosphoglucosamine mutase, EC 5.4.2.10
   D-Glucosamine 1-phosphate <=> D-Glucosamine 6-phosphate  (cytoplasm)
   Genes: glmM [LEUM_RS07665]

42. N-acetylglucosamine-6-phosphate deacetylase, EC 3.5.1.25
   N-Acetyl-D-glucosamine 6-phosphate + H2O => Acetate + D-Glucosamine 6-phosphate  (cytoplasm)
   Genes: nagA [LEUM_RS02070]

43. N-acetylmuramoyl-L-alanine amidase, EC 3.5.1.28
   N-Acetyl-D-muramoyl-L-alanine + H2O => N-Acetyl-D-muramoate + L-Alanine  (cytoplasm)
   Genes: LEUM_RS06255

44. allantoate amidohydrolase, EC 3.5.3.9
   Allantoate + 2 H2O + 2 H+ => CO2 + 2 Ammonium + (-)-Ureidoglycolate  (cytoplasm)
   Genes: LEUM_RS05630

45. L-ascorbate 6-phosphate lactonase, EC 1.5.1.20
   L-ascorbate-6-phosphate + H2O => 3-keto-L-gulonate-6-phosphate  (cytoplasm)
   Genes: ulaG [LEUM_RS09725]

46. Dihydroxyacetone phosphotransferase, EC 2.7.1.121
   Dihydroxyacetone + Phosphoenolpyruvate => Dihydroxyacetone phosphate + Pyruvate  (cytoplasm)
   Genes: COBRAProtein510 [LLNZ_RS01330] and COBRAProtein511 [LLNZ_RS01345] and COBRAProtein512 [LLNZ_RS01350] and LEUM_RS08680 and ptsP [LEUM_RS08675]

47. D Fructose 1 phosphate D glyceraldehyde 3 phosphate lyase, EC 4.1.2.13
   D-Fructose 1-phosphate <=> Dihydroxyacetone phosphate + D-Glyceraldehyde  (cytoplasm)
   Genes: LEUM_RS09695

48. L xylulose 1 phosphate glycolaldehyde lyase glycerone phosphate forming, EC 4.1.2.19
   D-Xylulose 1-phosphate <=> Dihydroxyacetone phosphate + Glycolaldehyde + 3 H+  (cytoplasm)
   Genes: LEUM_RS07115

49. phosphomannomutase, EC 5.4.2.8
   D-Mannose 1-phosphate <=> D-Mannose 6-phosphate  (cytoplasm)
   Genes: LEUM_RS02960

50. Dihydroxyacetone kinase, EC 2.7.1.29
   ATP + Dihydroxyacetone => ADP + Dihydroxyacetone phosphate + 2 H+  (cytoplasm)
   Genes: LEUM_RS07360

51. Galactitol 1 phosphate NAD oxidoreductase, EC 1.1.1.251
   Galactitol 1 phosphate + NAD+ <=> H+ + NADH + D-Tagatose-6-phosphate  (cytoplasm)
   Genes: LEUM_RS02945

52. R05549, EC 3.2.1.22
   H2O + Mannotriose (beta-1,4) => D-Galactose + 11 H+ + Melibiose  (cytoplasm)
   Genes: LEUM_RS04295

53. alpha-D-Glucoside glucohydrolase;, EC 3.2.1.22
   H2O + Melibiose => D-Galactose + D-Glucose  (cytoplasm)
   Genes: LEUM_RS04295

54. chitinase, extracellular, EC 3.2.1.14
   Chtn c + 2 H2O => 3 N-Acetyl-D-glucosamine  (extracellular)
   Genes: LEUM_RS01575 or LEUM_RS02560 or LEUM_RS02760 or COBRAProtein680 [LEUM_RS0796]

Genes: LEUM_RS02945, LEUM_RS04495, murB, LEUM_RS04225, LEUM_RS00550, LEUM_RS00690, LEUM_RS04445, LEUM_RS05600, LEUM_RS09945, glmU, glmS, LEUM_RS04165, xylB, LEUM_RS04300, LEUM_RS05215, LEUM_RS06410, galT, galU, yicI, LEUM_RS04295, LEUM_RS04520, LEUM_RS04395, LEUM_RS04595, LEUM_RS06425, LEUM_RS05190, LEUM_RS04120, LEUM_RS04335, map, nagA, LEUM_RS06255, LEUM_RS05630, nagB, ulaG, galE, LEUM_RS04865, LEUM_RS06400, LEUM_RS05745, LEUM_RS04170, LEUM_RS09695, araA, xylA, LEUM_RS08625, glmM, glf, COBRAProtein510, COBRAProtein511, COBRAProtein512, LEUM_RS08680, ptsP, COBRAProtein519, LEUM_RS02960, LEUM_RS00280, LEUM_RS07360, LEUM_RS07115, LEUM_RS01575, LEUM_RS02560, LEUM_RS02760, COBRAProtein680

Subsystem: Alternate carbon metabolism